EC 3.4.24.17: stromelysin 1

Other names: matrix metalloproteinase 3; proteoglycanase; transin
Class: Hydrolases (EC 3.-.-.-) > Acting on peptide bonds (peptidases) (EC 3.4.-.-) > Metalloendopeptidases (EC 3.4.24.-)
Reaction catalysed:
- Preferential cleavage where P1', P2' and P3' are hydrophobic residues
Comments:
- Extracellular endopeptidase of vertebrate tissues.
- Degradation of proteoglycans, fibronectin, collagen type III, IV, V and IX and activates procollagenase.
- Belongs to peptidase family M10B.
Cofactors recorded on its proteins: Ca(2+) (6), Zn(2+) (6)

Swiss-Prot proteins (6 in 6 organisms):
- Canis lupus familiaris (Dog) (Canis familiaris): MMP3 (Q6Y4Q5)
- Equus caballus (Horse): MMP3 (Q28397)
- Homo sapiens (Human): MMP3 (P08254)
- Mus musculus (Mouse): Mmp3 (P28862)
- Oryctolagus cuniculus (Rabbit): MMP3 (P28863)
- Rattus norvegicus (Rat): Mmp3 (P03957)
